EC 4.1.1.114: cis-3-alkyl-4-alkyloxetan-2-one decarboxylase (BRENDA)
MetaCyc pathways: cis-alkene biosynthesis; hentriaconta-3,6,9,12,15,19,22,25,28-nonaene biosynthesis

Protein:
- oleB (Q8PDW8); Xanthomonas campestris pv. campestris, Xanthomonas campestris pv. campestris ATCC 33913 [Wackett 2017]

Natural substrates and products:
- a cis-3-alkyl-4-alkyloxetan-2-one -> a cis-alkene + CO2 (the enzyme catalyses the last step in a pathway for the production of olefins); Xanthomonas campestris pv. campestris, Xanthomonas campestris pv. campestris ATCC 33913 [Wackett 2017]

Function:
- metabolism (the enzyme catalyses the last step in a pathway for the production of olefins. The organism produces long-chain olefinic hydrocarbons derived from an OleA-catalyzed Claisen condensation of two fatty acyl coenzyme A (acyl-CoA) substrates, followed by reduction and oxygen elimination reactions catalyzed by the proteins OleB, OleC, and OleD); Xanthomonas campestris pv. campestris [Wackett 2017]

Subunits:
- tetramer (4 * 34100, SDS-PAGE); Xanthomonas campestris pv. campestris [Wackett 2017]

Cloning:
- expression in Escherichia coli; Xanthomonas campestris pv. campestris [Wackett 2017]

Names used:
- oleB; Xanthomonas campestris pv. campestris [Wackett 2017]

References:
[Wackett 2017] Wackett, L. Active multienzyme assemblies for long-chain olefinic hydrocarbon biosynthesis (2017), J. Bacteriol., 199, e00890-16 .